MNXR202217: reaction in the MetaNetX namespace

Reaction: reduced [NADPH--hemoprotein reductase] + 24,25-dihydrolanosterol + O2 = oxidized [NADPH--hemoprotein reductase] + 32-hydroxy-24,25-dihydrolanosterol + H2O
Not balanced or not checked.

The same reaction in each source database:
- Rhea 75079: 24,25-dihydrolanosterol + reduced [NADPH--hemoprotein reductase] + O2 = 32-hydroxy-24,25-dihydrolanosterol + oxidized [NADPH--hemoprotein reductase] + H2O + H(+)
